Pathway figure: Key pathogenic pathways involved in cSCC development in OTRs and patients with RDEB
Paper: The tumor microenvironment of cutaneous squamous cell carcinoma in high-risk patient groups: A scoping review. Wandong Wang, et al. JID Innov. 2026 May;6(3). PMC12972515, F1
Possible Homo sapiens genes, matched automatically to the figure's text: STAT3, SMAD2, CDH1, CDH2

Caption: Schematic illustration of key pathogenic pathways involved in cSCC development in OTRs and patients with RDEB. OTRs-cSCC (left) is driven by long-term use of immunosuppressive drugs, leading to reduced TILs, increased IL-22/IL-22R signaling, STAT3 pathway activation, and enhanced tumor invasiveness through MMPs upregulation. Increased TGFβ signaling in the TME of OTRs-cSCC contributes to stromal modifications and cancer progression through P-Smad2 activation. In RDEB-cSCC (right), chronic wound healing due to COL7 deficiency leads to fibrosis, ECM remodeling, and a permissive TME. Elevated TGFβ, periostin, VEGF, and immune checkpoint markers (IDO, PD-L1, PD-1) contribute to tumor progression, angiogenesis, and immune escape. Both high-risk cSCC types share features of immune dysregulation and TGFβ-driven stromal remodeling, offering potential therapeutic targets. COL7, type VII collagen; cSCC, cutaneous squamous cell carcinoma; ECM, extracellular matrix; IDO, indoleamine 2,3-dioxygenase; MMP, matrix metalloproteinase; OTR, organ transplant recipient; OTRs-cSCC, cutaneous squamous cell carcinoma in organ transplant recipient; P-Smad2, phosphorylated Smad2; RDEB, recessive dystrophic epidermolysis bullosa; RDEB-cSCC, recessive dystrophic epidermolysis bullosa–cutaneous squamous cell carcinoma; STAT3, signal transducer and activator of transcription 3; TIL, tumor-infiltrating lymphocyte; TME, tumor microenvironment
